nqo1 (ZFIN:ZDB-GENE-030131-1226)
Organism: Danio rerio
Type: Gene Ontology causal activity model

Annotated activities:
- nqo1 acts causally upstream of or within cellular response to xenobiotic stimulus [direct assay: PMID 18618001]